THAP1: innate immunity interactions
Curated in InnateDB. Organism: Homo sapiens.

- AP2B1 interacts with THAP1 (physical association). two hybrid, PMID 25416956
- BYSL interacts with THAP1 (physical association). two hybrid, PMID 25416956